Automatic matches of the figure's words to Homo sapiens gene names (unchecked): EDA, GLA, ADA

Caption: Summary of the metabolic pathway for n-6 and n-3 polyunsaturated fatty acids [].
Paper: The Efficacy of Polyunsaturated Fatty Acids as Protectors against Calcium Oxalate Renal Stone Formation: A Review. Allen L. Rodgers, et al. Nutrients. 2020 Apr;12(4):1069. PMC7230958, F1
Pathway figure: Summary of the metabolic pathway for n-6 and n-3 polyunsaturated fatty acids
